2-Chloro-5-methylmaleylacetate (cpd19571) in ModelSEED biochemistry

formula C7H5ClO5, charge -2, mass 206.0; SMILES CC(C(=O)[O-])C(=O)/C=C(/Cl)C(=O)[O-]; InChIKey KECVAQLNZFMLLN-DUXPYHPUSA-L

Synonyms: 2-chloro-5-methyl-maleylacetate

KEGG C18305; MetaCyc CPD-10844

Consumed in:
- H+ + 2-Chloro-5-methylmaleylacetate => H2O + 2-Chloro-5-methyl-cis-dienelactone (rxn16084, EC 3.1.1.45)
- NADH + 2-Chloro-5-methylmaleylacetate <=> NAD + Cl- + 5-Methylmaleylacetate (rxn16085, EC 1.3.1.32)